N(7)-methylguanine-tRNA biosynthesis in Protochlamydia amoebophila (strain UWE25)

Class: tRNA modification

Member: tRNA (guanine-N(7)-)-methyltransferase, gene trmB (pc1285), UniProt Q6MBP0, EC 2.1.1.33
  guanosine(46) in tRNA + S-adenosyl-L-methionine = N(7)-methylguanosine(46) in tRNA + S-adenosyl-L-homocysteine [RHEA:42708]
  Function: Catalyzes the formation of N(7)-methylguanine at position 46 (m7G46) in tRNA.
  Evidence for the pathway: by sequence model
